Drug: Fumoxicillin (USAN/INN)
KEGG drug D04270

Properties:
  Formula: C21H21N3O6S
  Exact mass: 443.1151
  Mol weight: 443.47

Efficacy:
  Antibacterial, Cell wall biosynthesis inhibitor

Targets:
  penicillin binding protein

Pathways of the targets:
  Peptidoglycan biosynthesis (ko00550)

Interactions:
  Drug interaction

Class:
  Antibacterial
  DG01710  beta-Lactam antibiotic
  DG01713  Penicillin skeleton group
  DG01480  Penicillin

Classification:
  Drug groups > Antibacterial > DG01710  beta-Lactam antibiotic > DG01713  Penicillin skeleton group > DG01480  Penicillin
  Antimicrobials > Antibacterials > Cell wall biosynthesis inhibitor, beta-lactam > Other penicillin

Comment:
  beta-Lactam, penicillin

Cross-references:
  CAS: 78186-33-1
  PubChem: 47206205
  LigandBox: D04270
  NIKKAJI: J32.854E
